# Putative N-acetylglucosamine-6-phosphate deacetylase (gene AMDHD2, UniProt Q9Y303, HMDBP03692, locus 16p13.3); also called Amidohydrolase domain-containing protein 2, GlcNAc 6-P deacetylase

Organism: Homo sapiens
Type: enzyme
EC: 3.5.1.25
Location: Cytoplasmic
General function: Involved in hydrolase activity
Specific function: Hydrolyzes the N-glycolyl group from N-glycolylglucosamine 6-phosphate (GlcNGc-6-P) in the N-glycolylneuraminic acid (Neu5Gc) degradation pathway. Although human is not able to catalyze formation of Neu5Gc due to the inactive CMAHP enzyme, Neu5Gc is present in food and must be degraded.
Domains: Amidohydro_1 (PF01979)

## Reactions
reaction R02059 (experimental data)

## Associated metabolites
Glucosamine 6-phosphate; N-Acetyl-D-Glucosamine 6-Phosphate; Acetic acid; Water

## Pathways
Amino sugar and nucleotide sugar metabolism (map00520); Amino Sugar Metabolism (SMP00045); G(M2)-Gangliosidosis: Variant B, Tay-sachs disease (SMP00534); N-acetylneuraminate degradation; Salla Disease/Infantile Sialic Acid Storage Disease (SMP00240); Sialuria or French Type Sialuria (SMP00216); Tay-Sachs Disease (SMP00390)

## Gene Ontology
Biological process: carbohydrate metabolic process; N-acetylglucosamine metabolic process; N-acetylneuraminate catabolic process
Function: hydrolase activity, acting on carbon-nitrogen (but not peptide) bonds, in linear amides; n-acetylglucosamine-6-phosphate deacetylase activity; hydrolase activity, acting on carbon-nitrogen (but not peptide) bonds; hydrolase activity; catalytic activity
Molecular function: N-acetylglucosamine-6-phosphate deacetylase activity; metal ion binding
Process: metabolic process; small molecule metabolic process; alcohol metabolic process; monosaccharide metabolic process; amino sugar metabolic process; glucosamine metabolic process; n-acetylglucosamine metabolic process

## References
PMID 14702039, PMID 15489334, PMID 16959974, PMID 10810093